Ortholog: carbamoyl-phosphate synthase large subunit
KEGG ortholog K01955
Symbol: carB, CPA2
EC: 6.3.5.5

Reactions catalysed
- L-Glutamine + H2O <=> L-Glutamate + Ammonia (R00256)
- 2 ATP + L-Glutamine + HCO3- + H2O <=> 2 ADP + Orthophosphate + L-Glutamate + Carbamoyl phosphate (R00575)
- ATP + Carbamate <=> ADP + Carbamoyl phosphate (R01395)
- ATP + HCO3- <=> ADP + Carboxyphosphate (R10948)
- Ammonia + Carboxyphosphate <=> Carbamate + Orthophosphate (R10949)

Pathways
- Arginine biosynthesis (map00220)
- Pyrimidine metabolism (map00240)
- Alanine, aspartate and glutamate metabolism (map00250)
- Metabolic pathways (map01100)
- Biosynthesis of secondary metabolites (map01110)
- Biosynthesis of cofactors (map01240)

Modules
- De novo pyrimidine biosynthesis, glutamine (+ PRPP) => UMP (M00051)
- Ornithine-ammonia cycle (M00978)

Functional classification
- Enzymes > 6. Ligases > 6.3  Forming carbon-nitrogen bonds > 6.3.5  Carbon-nitrogen ligases with glutamine as amido-N-donor > 6.3.5.5  carbamoyl-phosphate synthase (glutamine-hydrolysing)

Genes in model organisms
- Saccharomyces cerevisiae (budding yeast): CPA2
- Arabidopsis thaliana (thale cress): CARB
- Escherichia coli K-12 MG1655: carB
- Bacillus subtilis subsp. subtilis 168: carB
- Schizosaccharomyces pombe (fission yeast): arg4
- Oryza sativa japonica (Japanese rice): CARB
- Mycobacterium tuberculosis H37Rv: carB
- Pseudomonas aeruginosa PAO1: carB
- Synechocystis sp. PCC 6803: carB, slr1616

Cross-references
- COG: COG0458
- GO: 0004088

References
- Nicoloff H et al. In Lactobacillus plantarum, carbamoyl phosphate is synthesized by two carbamoyl-phosphate synthetases (CPS): carbon dioxide differentiates the arginine-repressed from the pyrimidine-regulated CPS. J Bacteriol 182:3416-22 (2000) doi:10.1128/jb.182.12.3416-3422.2000
